TAF11 (TAF11 RNA polymerase II, TATA box binding protein (TBP)-associated factor, 28kDa)
Signalling relations curated in SPIKE. Organism: Homo sapiens.

Upstream: ATM regulates (effect not stated) TAF11 by phosphorylation [Matsuoka 2007, PMID 17525332]
Interacts with: TAF13 (Y2H) [PMID 9695952, 17145710]